small regulatory RNA OxyS
KEGG ortholog K18528
Symbol: oxyS

Pathways:
Biofilm formation - Escherichia coli (map02026)

Functional classification:
KEGG Orthology (KO) > Brite Hierarchies > Protein families: genetic information processing > Messenger RNA biogenesis
KEGG Orthology (KO) > Brite Hierarchies > RNA family > Non-coding RNAs
Messenger RNA biogenesis > Prokaryotic type > Bacterial mRNA degradation factors > Other RNA degradation factors > Bacterial Small RNA Regulators
Non-coding RNAs > Other RNA > Unclassified

Genes in model organisms:
Escherichia coli K-12 MG1655: oxyS

References:
Gonzalez-Flecha B and Demple B. Role for the oxyS gene in regulation of intracellular hydrogen peroxide in Escherichia coli. J Bacteriol 181:3833-6 (1999) doi:10.1128/JB.181.12.3833-3836.1999
